A biochemical reaction

Equation
Decanoyl-[acp] + H2O <=> Acyl-carrier protein + Decanoic acid

Compounds
* H2O (C00001, H2O)
* Acyl-carrier protein (C00229, HSR)
* Decanoic acid (C01571, C10H20O2)
* Decanoyl-[acp] (C05755, C10H19OSR)

Substrate-product pairs
* Decanoic acid / Decanoyl-[acp] (RC00014)
* Acyl-carrier protein / Decanoyl-[acp] (RC00039)

Pathways
* Fatty acid biosynthesis (map00061)
* Metabolic pathways (map01100)

The reaction described above: decanoyl-[acyl-carrier protein] hydrolase
KEGG reaction R08158

Enzymes
* dodecanoyl-[acyl-carrier-protein] hydrolase (EC 3.1.2.21)

Orthologs
* medium-chain acyl-[acyl-carrier-protein] hydrolase (MCH, K01071): human OLAH
* fatty acyl-ACP thioesterase B (FATB, K10781): Arabidopsis FATB

Cross-references
* RHEA: 30118
